Kinetic measurements of one enzymatic reaction
Homo sapiens: ABC-type heme transporter (EC 7.6.2.5), ABCB6 (Q9NP58). Source: Cryo-electron microscopy structure of human ABCB6 transporter (PMID 33007128).
  forward direction

Reaction: Protoporphyrin + ABCB6 <-> Enzyme-ligand complex (SABIO-RK)